Organism: Homo sapiens
Source: CORUM
Purification: pull down
Reference: PMID 21447565

Subunits (3):
- BRD7 (bromodomain containing 7): Bromodomain-containing protein 7
- EZH2 (enhancer of zeste 2 polycomb repressive complex 2 subunit): Histone-lysine N-methyltransferase EZH2
- SUZ12 (SUZ12 polycomb repressive complex 2 subunit): Polycomb protein SUZ12

Complex: BRD7-EZH2-SUZ12 complex
